TUP1 (SGD:S000000680)
Organism: Saccharomyces cerevisiae S288C
Type: Gene Ontology causal activity model

Annotated activities:
- TUP1 has histone binding [direct assay: PMID 8675011]
- TUP1 has histone deacetylase binding; input RPD3 [physical interaction: PMID 14525981]
- TUP1 has histone deacetylase binding [direct assay: PMID 14525981]
- TUP1 has mediator complex binding; input SSN3 [physical interaction: PMID 11226276]
- TUP1 has mediator complex binding [direct assay: PMID 11226276]
- TUP1 acts in positive regulation of transcription by RNA polymerase II [mutant phenotype: PMID 26546823]
- TUP1 acts in negative regulation of transcription by RNA polymerase II (part of mitotic cell cycle) [mutant phenotype: PMID 9560430]
- TUP1 acts in DNA damage response [mutant phenotype: PMID 9741624]
- TUP1 acts in negative regulation of transcription by RNA polymerase II (happens during cellular response to glucose stimulus) [mutant phenotype: PMID 9461460]
- TUP1 acts in negative regulation of transcription by RNA polymerase II [mutant phenotype: PMID 1312982]
- TUP1 acts in negative regulation of transcription by RNA polymerase II (part of negative regulation of dipeptide transport) [mutant phenotype: PMID 18708352]
- TUP1 acts in negative regulation of transcription by RNA polymerase II (input ENA1) [mutant phenotype: PMID 9858577]
- TUP1 acts in negative regulation of transcription by RNA polymerase II (input CYC7) [mutant phenotype: PMID 1900249]
- TUP1 acts in regulation of transcription by RNA polymerase II (part of regulation of fatty acid biosynthetic process) [mutant phenotype: PMID 9280286]
- TUP1 has phosphatidylinositol-3,5-bisphosphate binding [direct assay: PMID 21536737]
- TUP1 has transcription corepressor activity [direct assay: PMID 9741624]
Other statements:
- TUP1 (located in nucleus) [direct assay: PMID 1739976]
- TUP1 (part of transcription repressor complex) [physical interaction: PMID 9111019]